# amyE

Organism: Bacillus subtilis 168
Source: DBTBS 4.1

Genes
Genes Synonyms Direction Genome position Function COG ID
amyE amyA + 327618..329597 COG0366G

Operon evidence: Northern blotting (2.0 kb transcript)
Reference: Pereira Y, et al. (2001), BSORF

Promoters

Binding factor Regulation Location Absolute position Binding seq.(cis-element) Experimental evidence
CcpA Negative -7:+17 327490..327513 TAAATGTAAGCGTTAACAAAATTC Kim JH, et al. (1995): GS FT
Kim JH, et al. (2005): PE FT
DegU Positive ND ND ND Ayusawa D, et al. (1975): DB, amylase activity
Yoneda Y & Maruo B (1975): DB, amylase activity
Steinmetz M, et al. (1976): DB, amylase activity
Lepesant JA, et al. (1976): Microbiology-1976, edited by David Schlessinger; pages 58-69: DB, amylase activity
SigA Promoter -50:+17 327447..327513 TTCACTCTGCCAAGTTGTTTTGATAGAGTGATTGTGATAATTTTAAATGTAAGCGTTAACAAAATTC Nicholson WL, et al. (1987): S1
Chambliss GH, et al. (1988): Genetics and biotechnology of Bacilli, vol.2 p.85-89: S1

Terminator

Terminator sequence Absolute position Position from stop codon Free energy [kcal/mol] Downstream of
CGAAAGAAACCATCAATGATGGTTTCTTTTTTGTTCATAAA
     >>>>>>>>>   <<<<<<<<<
329626..329646
29..49
-12.9
amyE
